# MOSC domain-containing protein 2, mitochondrial (gene MOSC2, UniProt Q1LZH1, BMDBP00221)

Organism: Bos taurus
Type: enzyme
EC: 1.7.-.-
General function: Involved in molybdenum ion binding
Specific function: Catalytic component of the benzamidoxime prodrug- converting complex, a complex required to reduce N-hydroxylated structures, such as benzamidoxime

## Associated metabolites
Molybdenum; Pyridoxal 5'-phosphate